# blaI regulon

Organism: Mycobacterium tuberculosis H37Rv
Source: Abasy Atlas

Repressed targets (4):
- sigC, ECF RNA polymerase sigma factor SigC: weak evidence
- ctaB, protoheme IX farnesyltransferase: weak evidence
- hemL, glutamate-1-semialdehyde 2,1-aminomutase: weak evidence
- Rv1456c, antibiotic ABC transporter permease: weak evidence

Targets with no stated sign (6):
- yidC, membrane protein insertase YidC: weak evidence
- Rv0523c, hypothetical protein: weak evidence
- Rv1847, esterase: weak evidence
- blaI, transcriptional repressor BlaI: weak evidence
- Rv3922c, membrane protein insertion efficiency factor: weak evidence
- cydA, cytochrome D ubiquinol oxidase subunit I CydA: weak evidence

Regulator gene: transcriptional repressor BlaI
